Type: protein
Organism: Homo sapiens

Targets:
1. [this protein] up-regulates Fibrosis (phenotype) (indirect). PMID 32201502
2. [this protein] up-regulates Inflammation (phenotype) (indirect). PMID 32201502
3. [this protein] up-regulates Membrane_blebbing (phenotype) (indirect). PMID 20181817
4. [this protein] down-regulates the activity of NPHS1 (indirect). PMID 21982880
5. [this protein] up-regulates the activity of GNA11 by binding. PMID 20181817, PMID 35302493
6. [this protein] up-regulates the activity of GNA12 by binding. PMID 35302493
7. [this protein] up-regulates GNA13 by binding. PMID 21289285
8. [this protein] up-regulates the activity of GNA13 by binding. PMID 35302493
9. [this protein] up-regulates the activity of GNA14 by binding. PMID 31160049, PMID 35302493
10. [this protein] up-regulates the activity of GNA15 by binding. PMID 31160049, PMID 35302493
11. [this protein] up-regulates the activity of GNAI1 by binding. PMID 31142646, PMID 35302493, PMID 31160049
12. [this protein] up-regulates the activity of GNAI2 by binding. PMID 35302493
13. [this protein] up-regulates the activity of GNAI3 by binding. PMID 31160049
14. [this protein] up-regulates the activity of GNAO1 by binding. PMID 35302493
15. [this protein] up-regulates GNAQ by binding. PMID 11313903
16. [this protein] up-regulates the activity of GNAQ by binding. PMID 31142646, PMID 35302493, PMID 31160049
17. [this protein] up-regulates the activity of GNAZ by binding. PMID 35302493
18. [this protein] up-regulates GNG12 by binding. PMID 21289285
19. [this protein] increases the expression of PAX2 by transcriptional regulation (indirect). PMID 15569307

Regulator: AGTR1
Identifier: P30556
Protein name: Type-1 angiotensin II receptor